# L-proline cis-4-hydroxylase
EC 1.14.11.56
Class: Oxidoreductases > Acting on paired donors, with incorporation or reduction of molecular oxygen > With 2-oxoglutarate as one donor, and incorporation of one atom of oxygen into each donor
Systematic name: L-proline,2-oxoglutarate:oxygen oxidoreductase (cis-4-hydroxylating)

Reaction:
L-proline + 2-oxoglutarate + O2 = cis-4-hydroxy-L-proline + succinate + CO2

Reactions in KEGG:
L-Proline + 2-Oxoglutarate + Oxygen <=> cis-4-Hydroxy-L-proline + Succinate + CO2 (R11594)

Substrates:
L-proline; 2-oxoglutarate; O2

Products:
cis-4-hydroxy-L-proline; succinate; CO2

Comment:
Requires Fe2+ and ascorbate. The enzyme, isolated from Rhizobium species, only produces cis-4-hydroxy-L-proline (cf. EC 1.14.11.57, L-proline trans-4-hydroxylase).

Orthologs:
L-proline cis-4-hydroxylase (p4H, K21614)

History:
EC 1.14.11.56 created 2017

References:
Hara R and Kino K. Characterization of novel 2-oxoglutarate dependent dioxygenases converting L-proline to cis-4-hydroxy-l-proline. Biochem Biophys Res Commun 379:882-6 (2009) PMID:19133227
